Organism: Cronobacter sakazakii (strain ATCC BAA-894) (Enterobacter sakazakii)

Member: Fructose-1,6-bisphosphatase class 1, gene fbp (ESA_00240), UniProt A7MM48, EC 3.1.3.11
  beta-D-fructose 1,6-bisphosphate + H2O = beta-D-fructose 6-phosphate + phosphate [RHEA:11064]
  Cofactors: Mg(2+)
  Location: Cytoplasm
  Evidence for the pathway: by sequence model
Member: Phosphoenolpyruvate carboxykinase (ATP), gene pckA (ESA_04336), UniProt A7MGC5, EC 4.1.1.49
  oxaloacetate + ATP = phosphoenolpyruvate + ADP + CO2 [RHEA:18617]
  Cofactors: Mn(2+)
  Location: Cytoplasm
  Function: Involved in the gluconeogenesis. Catalyzes the conversion of oxaloacetate (OAA) to phosphoenolpyruvate (PEP) through direct phosphoryl transfer between the nucleoside triphosphate and OAA.
  Evidence for the pathway: by sequence model
Member: Glucose-6-phosphate isomerase, gene pgi (ESA_00069), UniProt A7MPC2, EC 5.3.1.9
  alpha-D-glucose 6-phosphate = beta-D-fructose 6-phosphate [RHEA:11816]
  Location: Cytoplasm
  Function: Catalyzes the reversible isomerization of glucose-6-phosphate to fructose-6-phosphate.
  Evidence for the pathway: by sequence model

Pathway: gluconeogenesis (carbohydrate biosynthesis) in Cronobacter sakazakii (strain ATCC BAA-894) (Enterobacter sakazakii).
